MNXR202093: reaction in the MetaNetX namespace

Reaction: PMF (MNXM01) [side 1] + 1-(9Z-octadecenoyl)-sn-glycero-3-phospho-(1'-sn-glycerol) (MNXM739930) [side 1] = PMF (MNXM01) [side 2] + 1-(9Z-octadecenoyl)-sn-glycero-3-phospho-(1'-sn-glycerol) (MNXM739930) [side 2]
Mass and charge balanced. Transport between compartments.

The same reaction in each source database:
- Rhea 74419: 1-(9Z-octadecenoyl)-sn-glycero-3-phospho-(1'-sn-glycerol)(out) + H(+)(out) = 1-(9Z-octadecenoyl)-sn-glycero-3-phospho-(1'-sn-glycerol)(in) + H(+)(in)
